MNXR201084: reaction in the MetaNetX namespace

Reaction: (R)-4'-phosphopantetheine sulfonate (MNXM1129761) + H2O (WATER) = (R)-pantetheine sulfonate (MNXM1129762) + phosphate (MNXM9)
Mass and charge balanced.
Compounds:
- (R)-4'-phosphopantetheine sulfonate (MNXM1129761; chebi:177300), C11H20N2O10PS, charge -3, SMILES CC(C)(COP(=O)([O-])[O-])[C@@H](O)C(=O)NCCC(=O)NCCS(=O)(=O)[O-]
- H2O (WATER; mnx:WATER), H2O, charge 0, SMILES [H]O[H]
- (R)-pantetheine sulfonate (MNXM1129762; chebi:177301), C11H21N2O7S, charge -1, SMILES CC(C)(CO)[C@@H](O)C(=O)NCCC(=O)NCCS(=O)(=O)[O-]
- phosphate (MNXM9; chebi:43474), HO4P, charge -2, SMILES [H]OP(=O)([O-])[O-]

The same reaction in each source database:
- Rhea 68336: (R)-4'-phosphopantetheine sulfonate + H2O = (R)-pantetheine sulfonate + phosphate
